Organism: Homo sapiens

Ligands in cell-cell communication lists:
1. PSAP (Prosaposin): listed by OmniPath ligrecextra; PMID 16169070

Receptor: A0A6I8PL36